chlorophyll b (cpd40110) in ModelSEED biochemistry

formula C55H70MgN4O6, charge 0; SMILES C=Cc1c(C)c2[n]3c1=CC1=[N+]4C(=Cc5c(C)c6c7[n]5[Mg-2]34[N+]3=C(C=2)[C@@H](C)[C@H](CCC(=O)OC/C=C(\C)CCC[C@H](C)CCC[C@H](C)CCCC(C)C)C3=C7C(C(=O)OC)C6=O)C(CC)=C1C=O; InChIKey MSLKMRUEVOYOOZ-IOBBVUIDSA-O

Synonyms: [methyl (3S,4S)-9-ethenyl-14-ethyl-13-formyl-4,8,18-trimethyl-20-oxo-3-(3-oxo-3-{[(2E,7R,11R)-3,7,11,15-tetramethylhexadec-2-en-1-yl]oxy}propyl)phorbine-21-carboxylatato(3-)-kappaN(23),kappa(4)N(24),kappaN(25),kappaN(26)]magnesate(1-)

ChEBI 61721

Formed in:
- NAD + 7(1)-hydroxychlorophyll a <=> NADH + H+ + chlorophyll b (rxn51743)
- NADP + 7(1)-hydroxychlorophyll a <=> NADPH + H+ + chlorophyll b (rxn51744)